L-phenylalanine degradation VI (reductive Stickland reaction) (MetaCyc pathway; reactions matched in BKMS-react)

1. (E)-cinnamoyl-CoA + (R)-(phenyl)lactate = (E)-cinnamate + (R)-(phenyl)lactoyl-CoA
   enzyme: 3-(aryl)acryloyl-CoA:(R)-3-(aryl)lactate CoA-transferase (EC 2.8.3.17)
   note: natural substrates
   ids: KEGG R07796; MetaCyc 2.8.3.17-RXN; BRENDA BR47452
2. (R)-3-(phenyl)lactoyl-CoA = (E)-cinnamoyl-CoA + H2O
   enzyme: phenyllactyl-CoA dehydratase (EC 4.2.1.175)
   note: natural substrates
   ids: MetaCyc RXN-19883; BRENDA BR51461
3. (R)-3-(phenyl)lactate + NAD+ = 3-phenylpyruvate + NADH + H+
   enzyme:  (EC 43380); aromatic 2-oxoacid reductase (EC 1.1.1.110); hydroxyphenylpyruvate reductase (EC 1.1.1.237) [Escherichia coli K-12 hcxB]; glyoxylate reductase (EC 1.1.1.26) [Saccharomyces cerevisiae S288C GOR1]; L-lactate dehydrogenase (EC 1.1.1.27) [Homo sapiens LDHAL6A, LDHAL6B, LDHA, LDHB, LDHC; Mus musculus Ldha, Ldhb, Ldhc; Bacillus subtilis subsp. subtilis str. 168 ldh]; D-2-hydroxyacid dehydrogenase (NADP+) (EC 1.1.1.272); D-lactate dehydrogenase (EC 1.1.1.28) [Escherichia coli K-12 ldhA]; L-2-hydroxycarboxylate dehydrogenase (NAD+) (EC 1.1.1.337); D-2-hydroxyacid dehydrogenase (NAD+) (EC 1.1.1.345); malate dehydrogenase (EC 1.1.1.37) [Homo sapiens MDH1, MDH2, PHGDH; Mus musculus Mdh1, Mdh2; Saccharomyces cerevisiae S288C MDH2, MDH1, MDH3; Escherichia coli K-12 mdh; Arabidopsis thaliana MDH1, MDH2, MDH3, At1g53240, At3g15020, At3g47520, PMDH1, PMDH2; Bacillus subtilis subsp. subtilis str. 168 mdh]; glyoxylate reductase (NADP+) (EC 1.1.1.79) [Homo sapiens GRHPR; Mus musculus Grhpr; Saccharomyces cerevisiae S288C GOR1; Escherichia coli K-12 ghrA, ghrB; Arabidopsis thaliana GLYR1, GLYR2, HPR2, HPR3]; diiodophenylpyruvate reductase (EC 1.1.1.96)
   note: NADP+ (see R01371); natural substrates
   ids: KEGG R01370; MetaCyc RXN-10816; SABIO-RK 1572,9871; BRENDA BR52504,BS186998
4. L-phenylalanine + 2-oxoglutarate = phenylpyruvate + L-glutamate
   enzyme: aspartate transaminase (EC 2.6.1.1) [Homo sapiens GOT1L1, GOT1, GOT2; Mus musculus Got1l1, Got1, Got2; Saccharomyces cerevisiae S288C AAT2, AAT1; Escherichia coli K-12 aspC; Arabidopsis thaliana ASP1, ASP2, ASP3, ASP4, ASP5, PAT; Bacillus subtilis subsp. subtilis str. 168 aspB, yhdR]; diiodotyrosine transaminase (EC 2.6.1.24); tryptophan transaminase (EC 2.6.1.27) [Arabidopsis thaliana ISS1, TAA1, TAR1, TAR2]; 2-aminoadipate transaminase (EC 2.6.1.39) [Homo sapiens AADAT; Mus musculus Aadat; Saccharomyces cerevisiae S288C ARO8]; branched-chain-amino-acid transaminase (EC 2.6.1.42) [Homo sapiens BCAT1, BCAT2; Mus musculus Bcat1, Bcat2; Saccharomyces cerevisiae S288C BAT1, BAT2; Escherichia coli K-12 ilvE; Arabidopsis thaliana BCAT1, BCAT2, BCAT3, BCAT5, BCAT6; Bacillus subtilis subsp. subtilis str. 168 ilvE, ilvK]; tyrosine transaminase (EC 2.6.1.5) [Homo sapiens TAT; Mus musculus Tat; Arabidopsis thaliana ISS1, TAT]; aromatic-amino-acid transaminase (EC 2.6.1.57) [Saccharomyces cerevisiae S288C ARO8, ARO9; Escherichia coli K-12 tyrB]; aromatic-amino-acid-glyoxylate transaminase (EC 2.6.1.60); glutamine-phenylpyruvate transaminase (EC 2.6.1.64) [Homo sapiens KYAT1; Mus musculus Kyat1]; kynurenine-oxoglutarate transaminase (EC 2.6.1.7) [Homo sapiens AADAT, GOT2, KYAT1, KYAT3; Mus musculus Aadat, Got2, Kyat1, Kyat3; Saccharomyces cerevisiae S288C ARO9, BNA3]; aspartate-phenylpyruvate transaminase (EC 2.6.1.70); glutamate-prephenate aminotransferase (EC 2.6.1.79) [Arabidopsis thaliana PAT]; histidinol-phosphate transaminase (EC 2.6.1.9) [Saccharomyces cerevisiae S288C HIS5; Escherichia coli K-12 hisC; Arabidopsis thaliana HISN6A, HISN6B; Bacillus subtilis subsp. subtilis str. 168 hisC]; 2-aminobutyrate-2-oxoglutarate transaminase (EC 2.6.1.B23)
   note: Evidence suggests that in mammals mitochondrial aspartate aminotransferase (EC 2.6.1.1) catalyzes this reaction in the degradation of |FRAME: PHE| |CITS: [4623131] [16640556] [17442055]|.; natural substrates
   ids: KEGG R00694; MetaCyc RXN-10814; SABIO-RK 1074; BRENDA BS353519
5. 3-phenylpropanoate + oxidized electron-transfer flavoprotein + H+ = cinnamate + reduced electron-transfer flavoprotein
   enzyme: 3-(aryl)acrylate reductase (EC 1.3.8.15)
   note: natural substrates, generic, protein
   ids: MetaCyc RXN-19882
Gene names in square brackets are Swiss-Prot proteins with that EC number.